Pathway figure: Suggested neuroprotective mechanisms for opioid antagonists
Paper: OPIOID ANTAGONISTS AS POTENTIAL THERAPEUTICS FOR ISCHEMIC STROKE. Nadia Peyravian, et al. Prog Neurobiol. ;182:101679-101679. PMC6814577, Figure 3
Candidate Homo sapiens genes, from OCR of the figure and alias matching: TLR4, NFKB1, NFKB2, REL, RELA, RELB, RHOG, RAC1, RAC2, RAC3

Caption: While the neuroprotective mechanisms of opioid antagonists are not clearly understood, the following mechanisms are being considered. A. μ-opioid receptors are 7 transmembrane spanning that activate G proteins composed of α, β and γ subunits which convert GDP to GTP. When activated, μ-opioid receptors exhibit inhibition of Ca2+ influx and activation of K+ channels. Opioid antagonists block μ-opioid receptor activation by competitive binding. B. TLR4 signaling pathway is activated in microgliosis. As a result, neurotoxic mediators such as TNFα and IL-1β are released. Opioid antagonists are suggested to block TLR4 signaling, leading to inhibition of pro-inflammatory cytokine production of TNFα and IL-1β. C. NADPH (dihydronicotinamide adenine dinucleotide phosphate) oxidase is an enzyme complex involved in the induction of oxidative stress that consists a membrane bound gp91phox subunit and p22phox as well as three cytosolic proteins (p40phox, p47phox, and p67phox). During an ischemic stroke, the NADPH complex is activated as and the cytosolic components are translocated to plasma membrane to interact with the membrane bound gp91phox subunit and p22phox to assemble an active NADPH oxidase enzyme complex stimulating increased superoxide O2- generation. Opioid antagonists inhibit enzymatic activity of NADPH oxidase by binding to the gp91phox subunit and induce a conformational change of the NADPH protein complex affecting the binding affinity of the cytosolic subunits p40phox, p47phox, p67phox. As a result, oxidative stress that compromises BBB integrity is reduced
